Reaction: ATP + Aminoimidazole ribotide + Hydrogencarbonate <-> ADP + Phosphate + 5-carboxyamino-1-(5-phospho-D-ribosyl)imidazole (SABIO-RK)

Escherichia coli: 5-(carboxyamino)imidazole ribonucleotide synthase (EC 6.3.4.18), purK (P09029). Source: Structural and functional modularity of proteins in the de novo purine biosynthetic pathway (PMID 19384989).
  Aminoimidazole ribotide + ATP + Hydrogencarbonate => Phosphate + ADP + 5-carboxyamino-1-(5-phospho-D-ribosyl)imidazole; recombinant; pH 7.4, 25 °C; kcat 26.4 ± 1.5 s^-1, Km(Aminoimidazole ribotide) 0.000232 ± 2e-05 M, kcat/Km(Aminoimidazole ribotide) 1.1e+05 M^-1 s^-1, concentration(Hydrogencarbonate) 0.003 M, concentration(ATP) 0.005 M, concentration(Aminoimidazole ribotide) 1e-05 to 0.0002 M
  ATP + Aminoimidazole ribotide + Hydrogencarbonate => Phosphate + 5-carboxyamino-1-(5-phospho-D-ribosyl)imidazole + ADP; recombinant; pH 8, 25 °C; concentration(ATP) 5e-06 to 0.0001 M, kcat/Km(ATP) 1.2e+05 M^-1 s^-1, concentration(Aminoimidazole ribotide) 5e-06 to 4e-05 M, Km(ATP) 4.8e-05 ± 8.5e-06 M, kcat/Km(Aminoimidazole ribotide) 8.9e+04 M^-1 s^-1, kcat 5.9 ± 0.5 s^-1, Km(Aminoimidazole ribotide) 6.6e-05 ± 1.6e-05 M
Escherichia coli: 5-(carboxyamino)imidazole ribonucleotide synthase (EC 6.3.4.18), purK (P09029), purT (P33221). Source: Structural and functional modularity of proteins in the de novo purine biosynthetic pathway (PMID 19384989).
  Aminoimidazole ribotide + Hydrogencarbonate + ATP => Phosphate + 5-carboxyamino-1-(5-phospho-D-ribosyl)imidazole + ADP
  values for wildtype PurK N-terminal MBP-fusion, pH 7.4, 25.0 °C: Km(Aminoimidazole ribotide) 0.000232 M, kcat(Aminoimidazole ribotide) 26.4 s^-1, kcat/Km(Aminoimidazole ribotide) 1.1e+05 M^-1 s^-1
  values for wildtype PurK C-terminal His-tagged, pH 8.0, 25.0 °C: Km(Aminoimidazole ribotide) 6.6e-05 M, Km(ATP) 4.8e-05 M, kcat(Aminoimidazole ribotide) 5.9 s^-1, kcat(ATP) 5.9 s^-1, kcat/Km(ATP) 1.2e+05 M^-1 s^-1, kcat/Km(Aminoimidazole ribotide) 8.9e+04 M^-1 s^-1
  values for mutant hybrid PurK_AC_PurT_B_PurK_loop C-terminal His-tagged, pH 8.0, 25.0 °C: Km(ATP) 6.8e-06 M, Km(Aminoimidazole ribotide) 1.03e-05 M, kcat(ATP) 0.87 s^-1, kcat(Aminoimidazole ribotide) 0.87 s^-1, kcat/Km(Aminoimidazole ribotide) 8.4e+04 M^-1 s^-1, kcat/Km(ATP) 1.3e+05 M^-1 s^-1